NAD+ and sirtuins in retinal degenerative diseases: a look at future therapies
NAD+ and sirtuins in retinal degenerative diseases: a look at future therapies. Jonathan B. Lin, et al. Prog Retin Eye Res. 2018 Nov;67:118-129. PMC6235699, Figure 2

Although nicotinamide adenine dinucleotide (NAD+) can be synthesized via numerous pathways, including de novo synthesis followed by the Preiss-Handler pathway, the pathway mediated by nicotinamide phosphoribosyltransferase (NAMPT) is the dominant mammalian pathway and has been shown to be essential in numerous cell types. NAMPT catalyzes the formation of nicotinamide mononucleotide (NMN) from nicotinamide (NAM), which is then converted to NAD+ by NMN adenylyltransferases 1–3 (NMNAT1–3).

Automatic matches of the figure's words to Homo sapiens gene names (unchecked): NAMPT, NMNAT1, NMNAT3, NMNAT2
